MNXR105808: Y+LAT2 Utilized transport

Reaction: Na(+) (MNXM27) [side 1] + L-homoserine (MNXM353) [side 1] + L-isoleucine (MNXM728337) [side 2] = Na(+) (MNXM27) [side 2] + L-homoserine (MNXM353) [side 2] + L-isoleucine (MNXM728337) [side 1]
Mass and charge balanced. Transport between compartments.
Compounds:
- Na(+) (MNXM27; chebi:29101), Na, charge 1, SMILES [Na+]
- L-homoserine (MNXM353; chebi:57476), C4H9NO3, charge 0, SMILES [NH3+][C@@H](CCO)C(=O)[O-]
- L-isoleucine (MNXM728337; chebi:58045), C6H13NO2, charge 0, SMILES CC[C@H](C)[C@H]([NH3+])C(=O)[O-]

The same reaction in each source database:
- BiGG r1896 (Y+LAT2 Utilized transport): L-Homoserine [cytosol] + Sodium [cytosol] + L-Isoleucine [extracellular] = L-Isoleucine [cytosol] + L-Homoserine [extracellular] + Sodium [extracellular]
- VMH r1896: Sodium [extracellular] + L-homoserine [extracellular] + L-isoleucine [cytosol] => Sodium [cytosol] + L-homoserine [cytosol] + L-isoleucine [extracellular]
